Compound: Indolelactate
KEGG compound C02043

## Properties
  Formula: C11H11NO3
  Exact mass: 205.0739
  Mol weight: 205.21

## Cross-references
  CAS: 1821-52-9
  PubChem: 5133
  ChEBI: 17282 24813
  J-GLOBAL: J1.354.164G J101.661J
